Phf11a (MGI:MGI:1918441)
GO-CAM causal activity model. Organism: Mus musculus.

Annotated activities:
- Phf11a has no recorded molecular function [no data found: GO_REF:0000015]
- Phf11a acts causally upstream of or within regulation of immune response [mutant phenotype: PMID 25091723]